Organism: Pseudomonas aeruginosa PAO1
Location: Cytoplasmic
General function: DNA metabolic process, DNA replication
Specific function: single-stranded DNA binding

## Gene Ontology
Function: single-stranded DNA binding
Process: DNA metabolic process; DNA replication

Protein: single-stranded DNA-binding protein (ssb, PA4232)